EC 1.2.1.59: glyceraldehyde-3-phosphate dehydrogenase (NAD(P)+) (phosphorylating) (BRENDA) (part 2 of 2)

Aziz, I.; Rashid, N.; Ashraf, R.; Siddiqui, M.; Imanaka, T.; Akhtar, M. Pcal_0632, a phosphorylating glyceraldehyde-3-phosphate dehydrogenase from Pyrobaculum calidifontis (2018), Extremophiles, 22, 121-129 .
Organisms: Pyrobaculum calidifontis, Pyrobaculum calidifontis JCM 11548, Pyrobaculum calidifontis VA1
Protein: gap (A3MTU1) [Pyrobaculum calidifontis, Pyrobaculum calidifontis JCM 11548, Pyrobaculum calidifontis VA1]
Natural substrates and products: D-glyceraldehyde 3-phosphate + phosphate + NAD+ -> 3-phospho-D-glyceroyl phosphate + NADH + H+ [Pyrobaculum calidifontis, Pyrobaculum calidifontis JCM 11548, Pyrobaculum calidifontis VA1]; D-glyceraldehyde 3-phosphate + phosphate + NADP+ -> 3-phospho-D-glyceroyl phosphate + NADPH + H+ [Pyrobaculum calidifontis, Pyrobaculum calidifontis JCM 11548, Pyrobaculum calidifontis VA1]
Substrates and products: highest activity in Bis-Tris buffer, lowest in imidazole-HCL, overview [Pyrobaculum calidifontis, Pyrobaculum calidifontis JCM 11548, Pyrobaculum calidifontis VA1]
Cofactors: NAD+ [Pyrobaculum calidifontis]; NADP+ [Pyrobaculum calidifontis]
Metals and ions: Mg2+ (required) [Pyrobaculum calidifontis]
Inhibitors (-): GuHCl (the enzyme retains more than 50% activity after 72 h of incubation in the presence of 4 M GuHCl, and 15% at 6 M GuHCl) [Pyrobaculum calidifontis]; Urea (the enzyme retains more than 50% activity after 72 h of incubation in the presence of 6 M urea, and 40% at 8 M urea) [Pyrobaculum calidifontis]
KM: Michaelis-Menten kinetics [Pyrobaculum calidifontis]; 0.125 mM for D-glyceraldehyde 3-phosphate (recombinant enzyme, pH 7.0, 80°C, with NAD+) [Pyrobaculum calidifontis]; 0.135 mM for NADP+ (recombinant enzyme, pH 7.0, 80°C) [Pyrobaculum calidifontis]; 0.212 mM for NAD+ (recombinant enzyme, pH 7.0, 80°C) [Pyrobaculum calidifontis]; 0.89 mM for D-glyceraldehyde 3-phosphate (recombinant enzyme, pH 7.0, 80°C, with NADP+) [Pyrobaculum calidifontis]
pH optimum: 7.5 (recombinant enzyme) [Pyrobaculum calidifontis]
pH range: 5-9 (30% of maximal activity at pH 5.0, 40% at pH 9.0) [Pyrobaculum calidifontis]
Temperature optimum: 85 °C (recombinant enzyme) [Pyrobaculum calidifontis]
Temperature range: 40-100 °C (activity range, profile overview) [Pyrobaculum calidifontis]
Thermal stability: 22 °C (the purified recombinant enzyme retains more than 60% of its activity even after an incubation of 72 h at room temperature in the presence of 6 M urea) [Pyrobaculum calidifontis]; 100 °C (half-life of the purified recombinant enzyme is 60 min) [Pyrobaculum calidifontis]
Stability: the purified recombinant enzyme retains more than 60% of its activity even after an incubation of 72 h at room temperature in the presence of 6 M urea [Pyrobaculum calidifontis]
Cloning: gene gap, phylogenetic analysis and tree, recombinant expression in Escherichia coli strain BL21-CodonPlus (DE3)-RIL [Pyrobaculum calidifontis]
Purification: recombinant enzyme from Escherichia coli strain BL21-CodonPlus (DE3)-RIL [Pyrobaculum calidifontis]
Names used: GAP [Pyrobaculum calidifontis]; pcal_0632 [Pyrobaculum calidifontis]; pcal_0632 (locus name) [Pyrobaculum calidifontis]; phosphorylating glyceraldehyde-3-phosphate dehydrogenase [Pyrobaculum calidifontis]

Zhang, Y.; Launay, H.; Liu, F.; Lebrun, R.; Gontero, B. Interaction between adenylate kinase 3 and glyceraldehyde-3-phosphate dehydrogenase from Chlamydomonas reinhardtii (2018), FEBS J., 285, 2495-2503 .
Organisms: Chlamydomonas reinhardtii
Protein: GAPA (P50362) (NADP-dependent glyceraldehydephosphate dehydrogenase subunit A)
Natural substrates and products: D-glyceraldehyde 3-phosphate + phosphate + NAD+ -> 3-phospho-D-glyceroyl phosphate + NADH + H+; D-glyceraldehyde 3-phosphate + phosphate + NADP+ -> 3-phospho-D-glyceroyl phosphate + NADPH + H+
Substrates and products: glyceraldehyde-3-phosphate dehydrogenase from chloroplasts has a dual cofactor specificity and can use both NADPH and NADH
Cofactors: glyceraldehyde-3-phosphate dehydrogenase from chloroplasts has a dual cofactor specificity and can use both NADPH and NADH; NAD+; NADP+
Inhibitors (-): protein CP12 (the enzyme GapDH interacts with the intrinsically disordered protein CP12, when oxidized but not when reduced, in chloroplasts forming a stable complex. In this bienzyme complex, the activity of ADK3 is unchanged while the NADPH-dependent activity of GAPDH is significantly inhibited. CP12 acts as a chaperone for GAPDH. The NADH-dependent activity of the chloroplast GAPDH is not affected by incubation at 4°C, for between 1 and 14 h, with either oxidized ADK3 (OxADK3) or ADK3-DELTACP12 at a ratio of 2 :1 (dimeric ADK : tetrameric GAPDH). When incubated with ADK3, about 63% of the NADPH-dependent activity of GAPDH disappear and this activity is recovered by DTT. Enzyme-ADK3 interaction analysis, overview)
Function: malfunction (the enzyme GapDH interacts with the intrinsically disordered protein CP12, when oxidized but not when reduced, in chloroplasts forming a stable complex. In this bienzyme complex, the activity of ADK3 is unchanged while the NADPH-dependent activity of GAPDH is significantly inhibited. The ADK3-GAPDH bienzyme complex is unable to recruit phosphoribulokinase (PRK), in contrast with the ternary complex formed between GAPDH-CP12 and PRK. The interaction between ADK3 and GAPDH might be a mechanism to regulate the crucial ATP: NADPH ratio within chloroplasts to optimize the Calvin-Benson cycle during rapid fluctuation in environmental resources); ADK3, like CP12, can protect GAPDH against thermal inactivation and aggregation. CP12 acts as a chaperone for GAPDH. Detection o f a solubilizing effect of ADK3 on GAPDH; physiological function (in Chlamydomonas reinhardtii, the chloroplast GAPDH is a homotetrameric A4-isoform that lacks regulatory cysteine residues found in the B subunit of the heterotetrameric A2B2-GAPDH isoform. Whereas A2B2-GAPDHs from higher plants are autonomously regulated, CP12 is required to confer redox regulation to the algal A4-GAPDH. In contrast, the CP12-like tail bearing two cysteine residues present on ADK3 is not involved in its redoxregulation)
Localisation: chloroplast
Subunits: homotetramer (in Chlamydomonas reinhardtii, the chloroplast GAPDH is a homotetrameric A4-isoform that lacks regulatory cysteine residues found in the B subunit of the heterotetrameric A2B2-GAPDH isoform)
pH optimum: 7.7-7.9 (assay at)
Temperature optimum: 22 °C (assay at room temperature)
Thermal stability: 4 °C (the NADH-dependent activity of the chloroplast GAPDH is not affected by incubation at 4°C, for between 1 and 14 h, with either oxidized ADK3 (OxADK3) or ADK3-DELTACP12 at a ratio of 2:1 (dimeric ADK:tetrameric GAPDH)); 43 °C (upon heat-treatment, GAPDH becomes denatured and precipitated but ADK3 greatly improves its thermal stability, decreasing its aggregation and protecting its activity at 43°C. This ability is linked to the presence of the CP12-like extension of ADK3 as no protection is observed when this part is removed)
Stability: ADK3, like CP12, can protect GAPDH against thermal inactivation and aggregation. This ability is linked to the presence of the CP12-like extension of ADK3 as no protection is observed when this part is removed
Names used: chloroplast glyceraldehyde-3-phosphate dehydrogenase; GapA; GAPDH; NADP-dependent glyceraldehydephosphate dehydrogenase

Ayna, A.; Moody, P. Crystal structures of a dual coenzyme specific glyceraldehyde-3-phosphate dehydrogenase from the enteric pathogen Campylobacter jejuni (2021), J. Mol. Struct., 1242, 130820 .
Organisms: Campylobacter jejuni
Protein: A0A1E7PFR0
Natural substrates and products: D-glyceraldehyde 3-phosphate + phosphate + NAD+ -> 3-phospho-D-glyceroyl phosphate + NADH + H+; D-glyceraldehyde 3-phosphate + phosphate + NADP+ -> 3-phospho-D-glyceroyl phosphate + NADPH + H+
Substrates and products: the enzyme plays dual coenzyme specificity with NAD+ and NADP+
Cofactors: the enzyme plays dual coenzyme specificity with NAD+ and NADP+, binding structures analysis; NAD+; NADP+
Function: physiological function (phosphorylating glyceraldehyde 3-phosphate dehydrogenase (GAPDH) is a ubiquitous cellular enzyme that has a defined role in glycolysis and other pathways where it catalyzes the oxidative phosphorylation of glyceraldehyde 3-phosphate to 1,3-bisphosphoglycerate. The enzyme complexes with ADP and might be moonlighting)
Crystal structure: purified enzyme in complex with ADP, NAD+, and NADP+, X-ray diffraction structure determination and analysis at 2.05-2.25 A resolution
Cloning: single gene
Names used: CjGAPDH; GAPDH